CTAGE6 (Homo sapiens): relations recorded in Comparative Toxicogenomics Database

CTAGE6 is affected by benzo[a]pyrene [PMID 27901495]; dioxygen [PMID 26516004]; valproic acid [PMID 29154799].